Automatic matches of the figure's words to Homo sapiens gene names (unchecked): CDH1, CTNNB1, SRC, CSK, RASSF8

Caption: Emerging molecular functions of RASSF8. RASSF8 has been observed binding to ASPP (apoptotic specific regulator of p53) in both Drosophila and human cells. Drosophila ASPP acts in conjunction with dCSK (Drosophila c-SRC tyrosine kinase) and SRC to regulate adherens junction stability as well as serving as a stimulator of p53-mediated apoptosis. The role of human RASSF8 in these processes still requires further study to confirm these observations. However, loss of RASSF8, via RNAi-mediated knockdown, leads to translocation of β-catenin, a component of the canonical Wnt signalling pathway, into the nucleus and activation of the TCF-LEF promoter. NFκB p65 also relocates to the nucleus causing NFκB-dependent promoter activity. This may lead to upregulation of genes involved in cell proliferation. RASSF8 depletion is also followed by loss of intercellular contact and a concomitant increase in cell motility.
Paper: N-terminal RASSF family. Nicholas Underhill-Day, et al. Epigenetics. 2011 Mar;6(3):284-292. PMC3092676, F4
Pathway figure: Emerging molecular functions of RASSF8
